Thiamine diphosphate biosynthesis in Psychrobacter arcticus (strain DSM 17307 / VKM B-2377 / 273-4)

Class: Cofactor biosynthesis

Member: Phosphomethylpyrimidine synthase, gene thiC (Psyc_0086), UniProt Q4FVJ8, EC 4.1.99.17
  5-amino-1-(5-phospho-beta-D-ribosyl)imidazole + S-adenosyl-L-methionine = 4-amino-2-methyl-5-(phosphooxymethyl)pyrimidine + CO + 5'-deoxyadenosine + formate + L-methionine + 3 H(+) [RHEA:24840]
  Cofactors: [4Fe-4S] cluster
  Evidence for the pathway: by sequence model
Member: Thiazole synthase, gene thiG (Psyc_0224), UniProt Q4FV61, EC 2.8.1.10
  [ThiS sulfur-carrier protein]-C-terminal-Gly-aminoethanethioate + 2-iminoacetate + 1-deoxy-D-xylulose 5-phosphate = [ThiS sulfur-carrier protein]-C-terminal Gly-Gly + 2-[(2R,5Z)-2-carboxy-4-methylthiazol-5(2H)-ylidene]ethyl phosphate + 2 H2O + H(+) [RHEA:26297]
  Location: Cytoplasm
  Function: Catalyzes the rearrangement of 1-deoxy-D-xylulose 5-phosphate (DXP) to produce the thiazole phosphate moiety of thiamine. Sulfur is provided by the thiocarboxylate moiety of the carrier protein ThiS. In vitro, sulfur can be provided by H(2)S.
  Evidence for the pathway: by sequence model
